Pathway figure: Storage Temperature on Indica-Japonica Hybrid Rice Metabolites, Analyzed Using Liquid Chromatography and Mass Spectrometry
Paper: Effects of Storage Temperature on Indica-Japonica Hybrid Rice Metabolites, Analyzed Using Liquid Chromatography and Mass Spectrometry. Lin Zhu, et al. Int J Mol Sci. 2022 Jul;23(13):7421. PMC9266784, F7

Caption: The key differential metabolites of HT_6 vs. CK groups and HT_6 vs. LT_6 groups were mapped to metabolic pathways, and the results of metabolic pathway analysis are shown in the KEGG pathway results.
